plasmanylethanolamine desaturase
KEGG ortholog K20656
Symbol: TMEM189
EC: 1.14.19.77

## Reactions catalysed
1-Alkyl-2-acylglycerophosphoethanolamine + 2 Ferrocytochrome b5 + Oxygen + 2 H+ <=> O-1-Alk-1-enyl-2-acyl-sn-glycero-3-phosphoethanolamine + 2 Ferricytochrome b5 + 2 H2O (R04571)

## Pathways
Ether lipid metabolism (map00565)
Metabolic pathways (map01100)

## Functional classification
KEGG Orthology (KO) > Brite Hierarchies > Protein families: genetic information processing > Membrane trafficking
Enzymes > 1. Oxidoreductases > 1.14  Acting on paired donors, with incorporation or reduction of molecular oxygen > 1.14.19  With oxidation of a pair of donors resulting in the reduction of O2 to two molecules of water > 1.14.19.77  plasmanylethanolamine desaturase
Membrane trafficking > Endosome - Lysosome transport > Others > Others

## Genes in model organisms
Homo sapiens (human): PEDS1, PEDS1-UBE2V1
Mus musculus (house mouse): Peds1
Drosophila melanogaster (fruit fly): Kua
Caenorhabditis elegans (nematode): tmem-189
Rattus norvegicus (rat): Peds1
Danio rerio (zebrafish): peds1b, peds1a

## Cross-references
GO: 0050207

## References
Thomson TM et al. Fusion of the human gene for the polyubiquitination coeffector UEV1 with Kua, a newly identified gene. Genome Res 10:1743-56 (2000) doi:10.1101/gr.GR-1405R
Gallego-Garcia A et al. A bacterial light response reveals an orphan desaturase for human plasmalogen synthesis. Science 366:128-132 (2019) doi:10.1126/science.aay1436
